One subsystem of Sco-GEM, a genome-scale metabolic model of Streptomyces coelicolor A3(2): 1 reaction and 1 gene.
The model file names no subsystems; reactions are grouped by the subsystem or pathway that their identifiers have in BiGG, VMH, KEGG or MetaCyc, so a group may be only a fragment of its pathway.

1. 4-nitrobenzoate reductase
   4-nitrobenzoate + 2 Hydrogen-donor + 2 H+ -> 4-hydroxylaminobenzoate + 2 Hydrogen-acceptor + H2O  (cytoplasm)
   Genes: G_SCO0044
   MetaNetX MNXR116219

Subsystem: 4-nitrobenzoate degradation